alpha-phenylseleno citronellal
Mus musculus, Comparative Toxicogenomics Database, MeSH C000600499

Effects on cell and tissue processes:
- alpha-phenylseleno citronellal results in decreased lipid oxidation, in Neocortex (PMID 25218989)
- alpha-phenylseleno citronellal results in decreased lipid oxidation, in Liver (PMID 25218989)
- [alpha-phenylseleno citronellal results in decreased lipid oxidation] which results in decreased abundance of Malondialdehyde, in Neocortex (PMID 25218989)
- [alpha-phenylseleno citronellal results in decreased lipid oxidation] which results in decreased abundance of Malondialdehyde, in Liver (PMID 25218989)
- alpha-phenylseleno citronellal results in increased lipid oxidation, in Hippocampus (PMID 25218989)
- [alpha-phenylseleno citronellal results in increased lipid oxidation] which results in increased abundance of Malondialdehyde, in Hippocampus (PMID 25218989)
